MNXR95534: Alkyl acyl glycerophosphoethanolamine desaturase

Reaction: 1-alkyl 2-acylglycerol 3-phosphoethanolamine (MNXM164031) + O2 (MNXM735438) + NADPH (MNXM738702) = 1-alkenyl 2-acylglycerol 3-phosphoethanolamine plasmalogen (MNXM165463) + NADP(+) (MNXM5) + 2 H2O (WATER)
Not balanced or not checked.

The same reaction in each source database:
- BiGG AGLPED_cho (Alkyl acyl glycerophosphoethanolamine desaturase): 2 H2O H2O + Nicotinamide adenine dinucleotide phosphate + 1-alkenyl 2-acylglycerol 3-phosphoethanolamine plasmalogen = H+ + Nicotinamide adenine dinucleotide phosphate - reduced + O2 O2 + 1-alkyl 2-acylglycerol 3-phosphoethanolamine
